Organism: Mastomys natalensis (African soft-furred rat) (Praomys natalensis)

Sub-pathway: AMP from adenine
Step 1 of 1: Adenine phosphoribosyltransferase, gene APRT, UniProt Q64427, EC 2.4.2.7
  AMP + diphosphate = 5-phospho-alpha-D-ribose 1-diphosphate + adenine [RHEA:16609]
  Location: Cytoplasm
  Function: Catalyzes a salvage reaction resulting in the formation of AMP, that is energically less costly than de novo synthesis.
  Evidence for the pathway: by similarity

Pathway: AMP biosynthesis via salvage pathway (purine metabolism) in Mastomys natalensis (African soft-furred rat) (Praomys natalensis).
